Curated chemical-gene interactions, Comparative Toxicogenomics Database
Organism: Homo sapiens

The compound results in decreased activity of protein:
- CASP6 (PMID 11077052)
- CASP8 (PMID 28412508)

Interactions in context:
- the compound inhibits the reaction [2,3,5-trichloro-6-phenyl-(1,4)benzoquinone results in increased expression of CASP1 protein modified form] (PMID 30977640)
- the compound inhibits the reaction [2,3,5-trichloro-6-phenyl-(1,4)benzoquinone results in increased cleavage of CASP12 protein] (PMID 25950987)
- the compound inhibits the reaction [2,3,5-trichloro-6-phenyl-(1,4)benzoquinone results in increased cleavage of CASP3 protein] (PMID 25950987)
- the compound inhibits the reaction [Nocodazole analog results in increased expression of CASP8 protein modified form] (PMID 28412508)
- the compound inhibits the reaction [2,3,5-trichloro-6-phenyl-(1,4)benzoquinone results in increased cleavage of CASP9 protein] (PMID 25950987)
- the compound inhibits the reaction [Plant Extracts results in increased activity of CASP9 protein] (PMID 35146896)
- the compound inhibits the reaction [2,3,5-trichloro-6-phenyl-(1,4)benzoquinone results in increased expression of GSDMD protein modified form] (PMID 30977640)

Effects on cell and tissue processes:
- the compound inhibits the reaction [Arsenic Trioxide results in increased apoptotic DNA fragmentation], in U937 Cells (PMID 11304686)
- the compound inhibits the reaction [Arsenic Trioxide results in increased apoptotic process], in Bone Marrow, Myeloid Cells, Cell Line, Tumor (PMID 10373566)
- the compound inhibits the reaction [Asbestos, Serpentine results in increased apoptotic process], in Lung, Cell Line, Tumor (PMID 18300051)
- the compound inhibits the reaction [rocaglaol analog results in decreased cellular metabolic process], in HL-60 Cells (PMID 19655762)
- the compound inhibits the reaction [[2,3,5-trichloro-6-phenyl-(1,4)benzoquinone results in decreased plasma membrane organization] which results in increased export across plasma membrane], in HeLa Cells (PMID 30977640)
- the compound inhibits the reaction [2,3,5-trichloro-6-phenyl-(1,4)benzoquinone results in increased negative regulation of cell population proliferation], in HeLa Cells (PMID 30977640)
- the compound inhibits the reaction [Plant Extracts results in increased negative regulation of cell population proliferation], in Bone and Bones, Cell Line, Tumor (PMID 35146896)
- the compound inhibits the reaction [Nocodazole analog results in increased negative regulation of mitotic cell cycle], in MCF-7 Cells (PMID 28412508)
- the compound inhibits the reaction [2,3,5-trichloro-6-phenyl-(1,4)benzoquinone results in decreased plasma membrane organization], in HeLa Cells (PMID 30977640)
- the compound inhibits the reaction [Quercetin results in increased positive regulation of apoptotic process], in HL-60 Cells (PMID 12874837)
- [the compound results in decreased activity of CASP6 protein] inhibits the reaction [3-bromoacetylamino benzoic acid ethyl ester results in increased positive regulation of apoptotic process], in Precursor Cells, T-Lymphoid, Cell Line, Tumor (PMID 11077052)
- [the compound results in decreased activity of CASP6 protein] inhibits the reaction [3-bromoacetylamino benzoic acid ethyl ester results in increased positive regulation of cell death], in MCF-7 Cells (PMID 11077052)
- the compound inhibits the reaction [2,3,5-trichloro-6-phenyl-(1,4)benzoquinone results in increased positive regulation of endoplasmic reticulum stress-induced intrinsic apoptotic signaling pathway], in Hep G2 Cells (PMID 25950987)

Compound: Caspase Inhibitors (MeSH D061945)
